PUF6 (SGD:S000002904)
Organism: Saccharomyces cerevisiae S288C
Type: Gene Ontology causal activity model

Annotated activities:
- PUF6 has mRNA 3'-UTR binding [direct assay: PMID 15198983]
- PUF6 has mRNA 5'-UTR binding [direct assay: PMID 31323064]
- PUF6 has mRNA binding [high throughput direct assay: PMID 23222640]
- PUF6 has mRNA regulatory element binding translation repressor activity [direct assay: PMID 15198983]
- PUF6 acts in negative regulation of translation [direct assay: PMID 15198983]
- PUF6 acts in protein stabilization [mutant phenotype: PMID 31779129]
Other statements:
- PUF6 (located in nucleolus) [high throughput direct assay: PMID 14562095]
- PUF6 (located in nucleus) [high throughput direct assay: PMID 14562095]
- PUF6 (part of large ribosomal subunit) [direct assay: PMID 19806183]
- PUF6 (part of protein folding chaperone complex) [mutant phenotype: PMID 31779129]